Gba2, glucosidase beta 2 (Rattus norvegicus)
============================================

Lipid-related gene in the LIPID MAPS Proteome Database (LMP013158). Gene ID 298399. UniProt D4A6U0.

Map Location: 5q22
EC Number: 3.2.1.45
Catalytic Activity: D-glucosyl-N-acylsphingosine + H(2)O = D- glucose + N-acylsphingosine
Function: Non-lysosomal glucosylceramidase that catalyzes the conversion of glucosylceramide to free glucose and ceramide
Similarity: Belongs to the non-lysosomal glucosylceramidase family
Subcellular Location: Endoplasmic reticulum membrane ; Peripheral membrane protein ; Cytoplasmic side . Golgi apparatus membrane ; Peripheral membrane protein ; Cytoplasmic side . Note=Not localized to lipid rafts
KEGG pathways: Metabolic pathways; Other glycan degradation; Sphingolipid metabolism
Reactome pathways: Glycosphingolipid metabolism; Metabolism; Metabolism of lipids and lipoproteins; Sphingolipid metabolism
GO function: glucosylceramidase activity (IEA)
GO process: glucosylceramide catabolic process (IEA)
GO component: endoplasmic reticulum membrane (IEA); Golgi membrane (IEA); integral component of membrane (IEA)
Domains: Beta-glucosidase, GBA2 type; Beta-glucosidase, GBA2 type, N-terminal; Glucosylceramidase; Six-hairpin glycosidase-like